Bufalin
KEGG compound C16922
Also called: (3beta,5beta)-3,14-Dihydroxybufa-20,22-dienolide

Properties:
* Formula: C24H34O4
* Exact mass: 386.2457
* Mol weight: 386.52

Classification:
* Compounds with biological roles > Steroids > 24-Carbon atoms > Bufanolide derivatives
* Lipids > ST  Sterol lipids > ST01 Sterols > ST0113 Bufanolides and derivatives
* Natural toxins > Venoms > Frog venoms > Bufotoxins

Cross-references:
* CAS: 465-21-4
* PubChem: 96023414
* ChEBI: 517248
* LIPIDMAPS: LMST01130001
* KNApSAcK: C00042323
* PDB-CCD: BUF[PDBj]
* J-GLOBAL: J5.889K
